Probable S-adenosyl-L-methionine-dependent methyltransferase METT5D2 (gene METT5D2, UniProt P0C7V9, HMDBP09124, locus 3q25.31); also called Methyltransferase 5 domain-containing protein 2

Organism: Homo sapiens
EC: 2.1.1.-
General function: Involved in methyltransferase activity
Specific function: Probable S-adenosyl-L-methionine-dependent methyltransferase
Domains: Methyltransf_5 (PF01795)

Associated metabolites:
S-Adenosylmethionine

Gene Ontology:
Function: catalytic activity; transferase activity; transferase activity, transferring one-carbon groups; methyltransferase activity

References:
PMID 16641997, PMID 10737800